Relations of Homo sapiens TRAPPC2B in Comparative Toxicogenomics Database, through Pathway Commons
Pathway Commons computed the links between genes from records about chemicals. Many just mean that two genes share a chemical or a treatment in the cited papers.

TRAPPC2B has its expression controlled by INS [PMID 28628672].
TRAPPC2B is affected by 3-isobutyl-1-methyl-7H-xanthine [PMID 28628672]; CGP 52608 [PMID 28238834]; Lactic Acid [PMID 30851411]; Selenium [PMID 19244175]; Zinc deficiency [PMID 22171008]; bisphenol A [PMID 28628672]; butanal [PMID 26079696]; cisplatin [PMID 27392435]; cobalt dichloride [PMID 19376846]; dexamethasone [PMID 28628672]; indometacin [PMID 28628672]; ivermectin [PMID 32959892].
TRAPPC2B is in a complex with RORA.